Disease: Focal facial dermal dysplasia
KEGG disease H02083
Category: Congenital malformation

The focal facial dermal dysplasias (FFDDs) are a group of inherited disorders of facial development, characterized by skin lesions resembling aplasia cutis congenita. Four subtypes are classified by the bitemporal (FFDD1-3) or preauricular (FFDD4) lesion location. FFDD1-3 are differentiated by additional facial abnormalities and inheritance patterns.

Genes
* (FFDD3) TWIST2 (twist family bHLH transcription factor 2)
* (FFDD4) CYP26C1 (cytochrome P450 family 26 subfamily C member 1)

Classification
* Human diseases in ICD-11 classification > 20 Developmental anomalies > Multiple developmental anomalies or syndromes > LD27  Syndromes with skin or mucosal anomalies as a major feature

Comment
* The genetic defects causing FFDD1 and FFDD2 remain unknown.

Cross-references
* ICD-11: LD27.0Y
* MeSH: D000090303
* OMIM: 136500 227260 614974

References
* Lee BH et al. The focal facial dermal dysplasias: phenotypic spectrum and molecular genetic heterogeneity. J Med Genet 54:585-590 (2017) doi:10.1136/jmedgenet-2017-104561
* Slavotinek AM et al. Focal facial dermal dysplasia, type IV, is caused by mutations in CYP26C1. Hum Mol Genet 22:696-703 (2013) doi:10.1093/hmg/dds477
* Cervantes-Barragan DE et al. Setleis syndrome in Mexican-Nahua sibs due to a homozygous TWIST2 frameshift mutation and partial expression in heterozygotes: review of the focal facial dermal dysplasias and subtype reclassification. J Med Genet 48:716-20 (2011) doi:10.1136/jmedgenet-2011-100251
